3-(1,2,5,6-tetrahydropyrid-4-yl)pyrrolo(3,2-b)pyrid-5-one
Rattus norvegicus, Comparative Toxicogenomics Database, MeSH C065046

3-(1,2,5,6-tetrahydropyrid-4-yl)pyrrolo(3,2-b)pyrid-5-one binds to protein:
- Htr1b (PMID 11888550)

Interactions in context:
- 3-(1,2,5,6-tetrahydropyrid-4-yl)pyrrolo(3,2-b)pyrid-5-one inhibits the reaction [Carrageenan results in increased expression of FOS protein] (PMID 1327382)
- [3-(1,2,5,6-tetrahydropyrid-4-yl)pyrrolo(3,2-b)pyrid-5-one binds to and results in increased activity of HTR1B protein] which affects the susceptibility to Cocaine (PMID 9822762)

Effects on cell and tissue processes:
- [3-(1,2,5,6-tetrahydropyrid-4-yl)pyrrolo(3,2-b)pyrid-5-one binds to and results in increased activity of HTR1B protein] which results in decreased inhibitory postsynaptic potential, in Periaqueductal Gray, Neurons (PMID 19014464)
